SynGO synapse annotation of Dgki
Organism: Rattus norvegicus
Type: Gene Ontology causal activity model
Rationale: DGKI was localized in cell bodies, dendrites, dendritic spines, and axon terminals. 26/01/2018 Pim Authors state: - "In the cerebellar Purkinje and molecular layers, DGKι signals were detected in cell bodies, dendritic spines, and axon terminals (Figure 3E-G). " - "Quantitative analysis indicated that DGKι signals are present in 13.3±2.5% of axon terminals and 44.2±4.0% of dendritic spines in the hippocampal CA1 region (n=3 animals for wild type (WT) and knockout (KO); total area analysed, 232.2 μm2/animal). ". Experimental description: Materials and methods Animals Sprague-Dawley rats (280-300 g) were used for rat neuron culture, in vivo coimmunoprecipitation, immunoblot analysis, and electron microscopy.
Gene products: Dgki

Annotated activities:
1. activity of Dgki [electron microscopy, immunodetection assay: PMID 21119615]
   occurs in: synaptic vesicle (part of glutamatergic synapse (part of cerebellum)) [PMID 21119615]
2. activity of Dgki [electron microscopy, immunodetection assay: PMID 21119615]
   occurs in: synaptic vesicle (part of glutamatergic synapse (part of hippocampal formation)) [PMID 21119615]